iECO26_1355: Phenylalanine Metabolism
Organism: Escherichia coli O26:H11 str. 11368
1 reaction and 5 genes.

reaction | equation | compartment | EC | gene rule | PMID
Phenylacetyl-CoA oxygenase/reductase | Hydrogen + O2 + Phenylacetyl-CoA => 1,2-Dihydroxy-1,2-dihydrophenylacetyl-CoA | cytosol | - | paaC [ECO26_1994] and paaE [ECO26_1996] and paaB [ECO26_1993] and paaD [ECO26_1995] and paaA [ECO26_1992] | -